Antagonism, Androgen receptor leads to Alteration, Wnt pathway
Key event relationship 3397, AOP-Wiki
Upstream event: Antagonism, Androgen receptor
Downstream event: Alteration, Wnt pathway

Part of:
- Androgen receptor antagonism leading to adverse effects in the male foetus (mammals) (AOP 19)